Organism: Homo sapiens
Source: DisGeNet, disease

Members (17):
1. ALDOB, C1S, CCL2, CCL5, CXCL1, IFNG, IL10, IL13, IL18, IL2, IL22, IL4, IL5, IL6, IL9, LEP, TGFB1

Category: Hepatitis, Autoimmune